RHEA:72543: dehydroepiandrosterone 3-sulfate(out) + 2-oxoglutarate(in) = dehydroepiandrosterone 3-sulfate(in) + 2-oxoglutarate(out)

Left side:
- dehydroepiandrosterone 3-sulfate [dehydroepiandrosterone sulfate(1−)] (outside): CHEBI:57905; formula C19H27O5S, charge -1; SMILES C[C@]12CC[C@H](OS(=O)(=O)[O-])CC1=CC[C@@H]1[C@@H]2CC[C@]2(C)C(=O)CC[C@@H]12
- 2-oxoglutarate [2-oxoglutarate(2−)] (inside): CHEBI:16810; formula C5H4O5, charge -2; SMILES O=C([O-])CCC(=O)C(=O)[O-]
Right side:
- dehydroepiandrosterone 3-sulfate [dehydroepiandrosterone sulfate(1−)] (inside): CHEBI:57905; formula C19H27O5S, charge -1; SMILES C[C@]12CC[C@H](OS(=O)(=O)[O-])CC1=CC[C@@H]1[C@@H]2CC[C@]2(C)C(=O)CC[C@@H]12
- 2-oxoglutarate [2-oxoglutarate(2−)] (outside): CHEBI:16810; formula C5H4O5, charge -2; SMILES O=C([O-])CCC(=O)C(=O)[O-]
Reaction SMILES (left to right): [H][C@@]12CC=C3C[C@@H](OS(=O)(=O)[O-])CC[C@]3(C)[C@@]1([H])CC[C@]1(C)C(=O)CC[C@@]21[H].O=C([O-])CCC(=O)C(=O)[O-]>>[H][C@@]12CC=C3C[C@@H](OS(=O)(=O)[O-])CC[C@]3(C)[C@@]1([H])CC[C@]1(C)C(=O)CC[C@@]21[H].O=C([O-])CCC(=O)C(=O)[O-]
Status: approved, transport across a membrane, chemically balanced.
Cross-references: Reactome R-HSA-561059.2

Enzymes curated in Swiss-Prot (7 proteins, 7 organisms):
- Homo sapiens (Human): SLC22A8, Organic anion transporter 3 (Q8TCC7; curator inference; PMID:11306713)
- Macaca fascicularis (Crab-eating macaque) (Cynomolgus monkey): SLC22A8, Organic anion transporter 3 (Q4W8A2; by similarity)
- Mus musculus (Mouse): Slc22a8, Organic anion transporter 3 (O88909; curator inference; PMID:21325432)
- Oryctolagus cuniculus (Rabbit): SLC22A8, Organic anion transporter 3 (Q8HY24; by similarity)
- Pongo abelii (Sumatran orangutan) (Pongo pygmaeus abelii): SLC22A8, Organic anion transporter 3 (Q5R9C4; by similarity)
- Rattus norvegicus (Rat): Slc22a8, Organic anion transporter 3 (Q9R1U7; by similarity)
- Sus scrofa (Pig): SLC22A8, Organic anion transporter 3 (Q70BM6; by similarity)

Literature: PMID:21325432
